Grhl1 (MGI:MGI:2182540)
Organism: Mus musculus
Type: Gene Ontology causal activity model

Annotated activities:
- Grhl1 has DNA binding [sequence alignment: PMID 12175488]
- Grhl1 has DNA-binding transcription factor activity [sequence alignment: PMID 12175488]
- Grhl1 acts causally upstream of or within regulation of keratinocyte differentiation [mutant phenotype: PMID 24586629]
- Grhl1 acts causally upstream of or within desmosome organization [mutant phenotype: PMID 24586629]
- Grhl1 acts causally upstream of or within regulation of DNA-templated transcription [sequence alignment: PMID 12175488]
- Grhl1 acts causally upstream of or within establishment of skin barrier [mutant phenotype: PMID 24586629]